TMEM242
Organism: Homo sapiens
Identifier: Q9NWH2
Protein name: Transmembrane protein 242

Regulation collected from pathway and interaction resources:
Binding partners, no direction known: GGT7 [HuRI, IntAct; PMID 25416956, 32296183]

Intercellular roles and location: intracellular, transmembrane